Fang2011 - Genome-scale metabolic network of Burkholderia cenocepacia (iKF1028) (BioModels MODEL1507180051): Reactions with no subsystem (part 4 of 5)
Organism: Burkholderia cenocepacia
755 reactions.

- Hexadecenoyl-ACP (n-C16:1ACP) + 1-hexadec-9-enoyl-sn-glycerol 3-phosphate → ACP + pa161 in the cytosol. 1-hexadec-7-enoyl-sn-glycerol 3-phosphate O-acyltransferase (n-C16:1), no gene assigned.
- CTP + H+ + pa161 → Diphosphate + CDP-1,2-dihexadec-9-enoylglycerol in the cytosol. CDP-diacylglycerol synthetase (n-C16:1), no gene assigned.
- L-Serine + CDP-1,2-dihexadec-9-enoylglycerol → CMP + H+ + ps161 in the cytosol. Phosphatidylserine syntase (n-C16:1), no gene assigned.
- H+ + ps161 → CO2 + pe161 in the cytosol. Phosphatidylserine decarboxylase (n-C16:1), no gene assigned.
- glyc3p + Heptadec-ACP (n-C17:0 ACP) → ACP + 1hpdecg3p in the cytosol. glycerol-3-phosphate acyltransferase (C17:0), no gene assigned.
- Heptadec-ACP (n-C17:0 ACP) + 1hpdecg3p → ACP + pa170 in the cytosol. 1-heptadecanoyl-sn-glycerol 3-phosphate O-acyltranserase (n-C17:0), no gene assigned.
- glyc3p + Octadecanoyl-ACP (n C18:0 ACP) → ACP + 1ocdg3p in the cytosol. glycerol-3-phosphate acyltransferase (C18:0), no gene assigned.
- Octadecenoyl-ACP (n-C18:1ACP) + 1ocdg3p → ACP + pa180181 in the cytosol. PA180181S, no gene assigned.
- S-Adenosyl-L-methionine + 2 clpn180181 → 2 H+ + clpn190cyc in the cytosol. Cyclopropanation Cardiolipin(n-C19cyc), no gene assigned.
- S-Adenosyl-L-methionine + pg180181 → H+ + pg190cyc in the cytosol. PG190cyc, no gene assigned.
- H2O + L-Glutamine → NH3 + L-Glutamate + H+ in the cytosol. L-Glutamine amidohydrolase, no gene assigned.
- D-erythro-1-(Imidazol-4-yl)glycerol 3-phosphate → H2O + 3-(Imidazol-4-yl)-2-oxopropyl phosphate in the cytosol. D-erythro-1-(Imidazol-4-yl)glycerol 3-phosphate hydro-lyase, no gene assigned.
- H2O + ATP + Cobalt + Hydrogenobyrinate a,c diamide → ADP + Orthophosphate + Cob(II)yrinate a,c diamide in the cytosol. Hydrogenobyrinate a,c diamide + Cobalt + ATP >=<Cob(II)yrinate a,c diamide + Orthophosphate + ADP, no gene assigned.
- NADH + H+ + Cob(II)yrinate a,c diamide → NAD+ + Cob(I)yrinate a,c diamide in the cytosol. Cob(II)yrinate a,c diamide + H+ + NADH >=<Cob(I)yrinate a,c diamide + NAD+, no gene assigned.
- H2O + ATP + Cob(I)yrinate a,c diamide → Orthophosphate + Diphosphate + Adenosyl cobyrinate a,c diamide in the cytosol. Cob(I)yrinate a,c diamide + ATP >=<Adenosyl cobyrinate a,c diamide + Pyrophosphate + Orthophosphate, no gene assigned.
- 2 S-Adenosyl-L-methionine + clpn160161 → 2 H+ + clpn170cyc in the cytosol. CLPN170cyc, no gene assigned.
- 2 S-Adenosyl-L-methionine + Uroporphyrinogen III → 2 S-Adenosyl-L-homocysteine + H+ + Precorrin 2 in the cytosol. uroporphyrinogen methyltransferase, no gene assigned.
- H2O + Adenosine → NH3 + Inosine in the cytosol. Adenosine aminohydrolase, no gene assigned.
- H2O + Inosine → D-Ribose + Hypoxanthine in the cytosol. Inosine ribohydrolase, no gene assigned.
- H2O + NAD+ + Hypoxanthine → NADH + H+ + Xanthine in the cytosol. Xanthine:NAD+ oxidoreductase, no gene assigned.
- H2O + 4 Porphobilinogen → 4 NH3 + 4 H+ + Hydroxymethylbilane in the cytosol. Porphobilinogen ammonia-lyase (polymerizing), no gene assigned.
- H2O + L-Asparagine → NH3 + L-Aspartate + H+ in the cytosol. L-Asparagine amidohydrolase, no gene assigned.
- L-Aspartate + H+ ⇌ D-Aspartate in the cytosol. L-Aspartate racemase, no gene assigned.
- Oxygen + L-Aspartate → H2O2 + Iminoaspartate in the cytosol. L-Aspartate + Oxygen >=< Iminoaspartate + H2O2, no gene assigned.
- L-Aspartate + H+ → CO2 + beta-Alanine in the cytosol. L-Aspartate 1-carboxy-lyase, no gene assigned.
- L-Aspartate → NH3 + H+ + Fumarate in the cytosol. L-Aspartate ammonia-lyase, no gene assigned.
- ATP + L-Aspartate → ADP + 4-Phospho-L-aspartate in the cytosol. ATP:L-aspartate 4-phosphotransferase, no gene assigned.
- NADP+ + Orthophosphate + L-Aspartate 4-semialdehyde ⇌ NADPH + H+ + 4-Phospho-L-aspartate in the cytosol. L-Aspartate-4-semialdehyde:NADP+ oxidoreductase (phosphorylating), no gene assigned.
- GTP + L-Aspartate + IMP → Orthophosphate + GDP + 2 H+ + N6-(1,2-Dicarboxyethyl)-AMP in the cytosol. IMP:L-aspartate ligase (GDP-forming), no gene assigned.
- NAD+ + (S)-3-Hydroxyisobutyrate ⇌ NADH + H+ + (S)-Methylmalonate semialdehyde in the cytosol. 3-Hydroxy-2-methylpropanoate:NAD+ oxidoreductase, no gene assigned.
- D-Glucosamine 1-phosphate ⇌ D-Glucosamine 6-phosphate in the cytosol. D-Glucosamine 1-phosphate 1,6-phosphomutase, no gene assigned.
- ATP + D-Fructose 6-phosphate → ADP + H+ + D-Fructose 1,6-bisphosphate in the cytosol. ATP:D-fructose-6-phosphate 1-phosphotransferase, no gene assigned.
- H2O + D-Fructose 1,6-bisphosphate → Orthophosphate + D-Fructose 6-phosphate in the cytosol. D-Fructose-1,6-bisphosphate 1-phosphohydrolase, no gene assigned.
- L-Serine + Indole → H2O + L-Tryptophan in the cytosol. L-Serine hydro-lyase (adding indoleglycerol-phosphate), no gene assigned.
- L-Serine → H2O + 2-Aminoacrylate in the cytosol. L-Serine hydro-lyase (deaminating), no gene assigned.
- L-Serine + CDP-pa160161 → CMP + H+ + ps160161 in the cytosol. Phosphatidylserine syntase (n-C16:0 16:1), no gene assigned.
- H+ + ps160161 → CO2 + pe160161 in the cytosol. Phosphatidylserine decarboxylase (n-C16:0 16:1), no gene assigned.
- H2O + IMP ⇌ 1-(5'-Phosphoribosyl)-5-formamido-4-imidazolecarboxamide in the cytosol. IMP 1,2-hydrolase (decyclizing), no gene assigned.
- H2O + 5,10-Methenyltetrahydrofolate → 10-Formyltetrahydrofolate in the cytosol. 5,10-Methenyltetrahydrofolate 5-hydrolase(decyclizing), no gene assigned.
- H2O + 10-Formyltetrahydrofolate → Formate + H+ + Tetrahydrofolate in the cytosol. 10-Formyltetrahydrofolate amidohydrolase, no gene assigned.
- NADH + H+ + 5,10-Methylenetetrahydrofolate → NAD+ + 5-Methyltetrahydrofolate in the cytosol. 5-Methyltetrahydrofolate:NADP+ oxidoreductase, no gene assigned.
- H2O + 3-Methyl-2-oxobutanoate + 5,10-Methylenetetrahydrofolate → Tetrahydrofolate + 2-Dehydropantoate in the cytosol. 5,10-Methylenetetrahydrofolate:3-methyl-2-oxobutanoatehydroxymethyltransferase, no gene assigned.
- NADP+ + (R)-Pantoate ⇌ NADPH + H+ + 2-Dehydropantoate in the cytosol. (R)-Pantoate:NADP+ 2-oxidoreductase, no gene assigned.
- 5,10-Methylenetetrahydrofolate + dUMP → dTMP + Dihydrofolate in the cytosol. 5,10-Methylenetetrahydrofolate:dUMP C-methyltransferase, no gene assigned.
- H2O + dTMP → Orthophosphate + Thymidine in the cytosol. Thymidylate 5'-phosphohydrolase, no gene assigned.
- Orthophosphate + Thymidine ⇌ Thymine + 2-Deoxy-D-ribose 1-phosphate in the cytosol. Thymidine:orthophosphate deoxyribosyltransferase, no gene assigned.
- H+ + 4-Methyl-2-oxopentanoate + Lipoamide → CO2 + S-(3-Methylbutanoyl)-dihydrolipoamide in the cytosol. 4-Methyl-2-oxopentanoate:lipoamide oxidoreductase(decarboxylatingand acceptor-2-methylpropanoylating), no gene assigned.
- Dihydrolipoamide + 3-Methylbutanoyl-CoA ⇌ CoA + S-(3-Methylbutanoyl)-dihydrolipoamide in the cytosol. 3-Methylbutanoyl-CoA + Dihydrolipoamide >=<S-(3-Methylbutanoyl)-dihydrolipoamide + CoA, no gene assigned.
- NAD+ + D-Glycerate ⇌ NADH + H+ + 2-Hydroxy-3-oxopropanoate in the cytosol. (R)-Glycerate:NAD+ oxidoreductase, no gene assigned.
- Oxygen + 3-(4-Hydroxyphenyl)pyruvate → CO2 + Homogentisate in the cytosol. 4-Hydroxyphenylpyruvate:oxygen oxidoreductase(hydroxylating,decarboxylating), no gene assigned.
- Oxygen + Homogentisate → H+ + 4-Maleylacetoacetate in the cytosol. Homogentisate:oxygen 1,2-oxidoreductase (decyclizing), no gene assigned.
- 4-Maleylacetoacetate → 4-Fumarylacetoacetate in the cytosol. 4-Maleylacetoacetate cis-trans-isomerase, no gene assigned.
- H2O + 4-Fumarylacetoacetate → H+ + Fumarate + Acetoacetate in the cytosol. 4-Fumarylacetoacetate fumarylhydrola (R), no gene assigned.
- NAD+ + (R)-3-Hydroxybutanoate ⇌ NADH + 2 H+ + Acetoacetate in the cytosol. 3-hydroxybutyrate dehydrogenase, no gene assigned.
- Acetoacetate → CO2 + Acetone in the cytosol. Acetoacetate carboxy-lyase, no gene assigned.
- Oxygen + 2 2-Nitropropane ⇌ 2 H+ + 2 Nitrite + 2 Acetone in the cytosol. 2-Nitropropane:oxygen 2-oxidoreductase, no gene assigned.
- 3 NADH + 4 H+ + Nitrite → H2O + 3 NAD+ + NH4OH in the cytosol. ammonium-hydroxide:NADP+ oxidoreductase (R), no gene assigned.
- NADH + H+ + Hexadecenoyl-ACP (n-C16:1ACP) → NAD+ + palmACP in the cytosol. Hexadecanoyl-[acyl-carrier protein:malonyl-CoA C-acyltransferase(decarboxylating, oxoacyl- and enoyl-reducing and thioester-hydrolysing), no gene assigned.
- H+ + Hexadecenoyl-ACP (n-C16:1ACP) + Malonyl-[acyl-carrier protein] → CO2 + ACP + 3-oxo-cis-vacc-11-enoyl-[acyl-carrier protein] in the cytosol. 3-oxoacyl-[acyl-carrier-protein] synthase (n-C18:1), no gene assigned.
- NADPH + H+ + 3-oxo-cis-vacc-11-enoyl-[acyl-carrier protein] → NADP+ + (R)-3-hydroxy-cis-vacc-11-enoyl-[acyl-carrier protein] in the cytosol. 3-oxoacyl-[acyl-carrier-protein] reductase (n-C18:1), no gene assigned.
- (R)-3-hydroxy-cis-vacc-11-enoyl-[acyl-carrier protein] → H2O + trans-3-cis-11-vacceoyl-[acyl-carrier protein] in the cytosol. 3-hydroxyacyl-[acyl-carrier-protein] dehydratase (n-C18:1), no gene assigned.
- NADH + H+ + trans-3-cis-11-vacceoyl-[acyl-carrier protein] → NAD+ + Octadecenoyl-ACP (n-C18:1ACP) in the cytosol. enoyl-[acyl-carrier-protein] reductase (NADH) (n-C18:1), no gene assigned.
- NADH + H+ + Octadecenoyl-ACP (n-C18:1ACP) → NAD+ + Octadecanoyl-ACP (n C18:0 ACP) in the cytosol. Octadecanoyl-[acyl-carrier protein] synthase, no gene assigned.
- NADH + H+ + trans-Dec-2-enoyl-[acyl-carrier protein] → NAD+ + Decanoyl-[acyl-carrier protein] in the cytosol. Decanoyl-[acyl-carrier protein]:malonyl-CoA C-acyltransferase(decarboxylating, oxoacyl- and enoyl-reducing and thioester-hydrolysing) (R), no gene assigned.
- H+ + Malonyl-[acyl-carrier protein] + Decanoyl-[acyl-carrier protein] → CO2 + ACP + 3-Oxododecanoyl-[acyl-carrier protein] in the cytosol. Decanoyl-[acyl-carrier protein]:malonyl-[acyl-carrier-protein] C-acyltransferase, no gene assigned.
- NADPH + H+ + 3-Oxododecanoyl-[acyl-carrier protein] → NADP+ + (R)-3-Hydroxydodecanoyl-[acyl-carrier protein] in the cytosol. (3R)-3-Hydroxydodecanoyl-[acyl-carrier-protein]:NADP+ oxidoreductase, no gene assigned.
- (R)-3-Hydroxydodecanoyl-[acyl-carrier protein] → H2O + trans-Dodec-2-enoyl-[acyl-carrier protein] in the cytosol. (3R)-3-Hydroxydodecanoyl-[acyl-carrier-protein] hydro-lyase, no gene assigned.
- NADH + H+ + trans-Dodec-2-enoyl-[acyl-carrier protein] → NAD+ + Dodecanoyl-ACP (n-C12:0ACP) in the cytosol. Dodecanoyl-[acyl-carrier protein]: malonyl-CoA C-acyltransferase(decarboxylating, oxoacyl- and enoyl-reducing andthioester-hydrolysing), no gene assigned.
- CoA + (R)-3-Hydroxydecanoyl-[acyl-carrier protein] → (S)-Hydroxydecanoyl-CoA + ACP in the cytosol. rhamnosyltransferase chain A, no gene assigned.
- (S)-Hydroxydecanoyl-CoA → H2O + trans-Dec-2-enoyl-CoA in the cytosol. (S)-Hydroxydecanoyl-CoA hydro-lyase, no gene assigned.
- NADPH + H+ + trans-Dec-2-enoyl-CoA → NADP+ + Decanoyl-CoA (n-C10:0CoA) in the cytosol. trans-Dec-2-enoyl-CoA reductase, no gene assigned.
- 2 (S)-Hydroxydecanoyl-CoA → CoA + beta-hydroxydecanoyl-beta-hydroxydecanoyl-S-CoA in the cytosol. poly(3-hydroxyalkanoic acid) synthase, no gene assigned.
- H2O + beta-hydroxydecanoyl-beta-hydroxydecanoyl-S-CoA → CoA + 3-hydroxydecanoyl-3-hydroxydecanoate in the cytosol. unknown enzyme, no gene assigned.
- H+ + Malonyl-[acyl-carrier protein] + Heptadec-ACP (n-C17:0 ACP) → CO2 + ACP + 3-Oxoninadecanoyl-ACP in the cytosol. Heptadecanoyl-[acyl-carrier-protein]:malonyl-[acyl-carrier-protein]  C-acyltransferase, no gene assigned.
- NADPH + H+ + 3-Oxoninadecanoyl-ACP → NADP+ + R-3-hydroxy-ninadecanoyl-ACP in the cytosol. (3R)-3-Hydroxyninadecanoyl-[acyl-carrier-protein]:NADP+ oxidoreductase, no gene assigned.
- R-3-hydroxy-ninadecanoyl-ACP → H2O + Ninadecenoyl-ACP (n-C19:1ACP) in the cytosol. (3R)-3-Hydroxyninadecanoyl-[acyl-carrier-protein] hydro-lyase, no gene assigned.
- NADH + Oxygen + H+ + Ninadecenoyl-ACP (n-C19:1ACP) → 2 H2O + NAD+ + CO2 + 2-hydroxy-Octadec-ACP(n-C18:1) in the cytosol. Ninadecenoyl-ACP (n-C19:1ACP) 2-Oxidation, no gene assigned.
- NADPH + H+ + 3-Oxotetradecanoyl-[acyl-carrier protein] → NADP+ + (R)-3-Hydroxytetradecanoyl-[acyl-carrier protein] in the cytosol. (3R)-3-Hydroxytetradecanoyl-[acyl-carrier-protein]:NADP+ oxidoreductase, no gene assigned.
- (R)-3-Hydroxytetradecanoyl-[acyl-carrier protein] → H2O + trans-Tetradec-2-enoyl-[acp] in the cytosol. (3R)-3-Hydroxypalmitoyl-[acyl-carrier-protein] hydro-lyase, no gene assigned.
- NADH + H+ + trans-Tetradec-2-enoyl-[acp] → NAD+ + Myristoyl-ACP (n-C14:0ACP) in the cytosol. Tetradecanoyl-[acyl-carrier protein]:malonyl-CoA C-acyltransferase(decarboxylating, oxoacyl- and enoyl-reducing), no gene assigned.
- H+ + Malonyl-[acyl-carrier protein] + Myristoyl-ACP (n-C14:0ACP) → CO2 + ACP + 3-Oxohexadecanoyl-[acyl-carrier protein] in the cytosol. Tetradecanoyl-[acyl-carrier-protein]:malonyl-[acyl-carrier-protein]  C-acyltransferase, no gene assigned.
- NADPH + H+ + 3-Oxohexadecanoyl-[acyl-carrier protein] → NADP+ + R-3-hydroxy-hexadecanoyl-ACP in the cytosol. (3R)-3-Hydroxyhexadecanoyl-[acyl-carrier-protein]:NADP+ oxidoreductase, no gene assigned.
- R-3-hydroxy-hexadecanoyl-ACP → H2O + Hexadecenoyl-ACP (n-C16:1ACP) in the cytosol. (3R)-3-Hydroxyhexadecanoyl-[acyl-carrier-protein] hydro-lyase, no gene assigned.
- H2O + 5,6-Dihydrouracil ⇌ H+ + 3-Ureidopropionate in the cytosol. 5,6-Dihydrouracil amidohydrolase, no gene assigned.
- NAD+ + myo-Inositol ⇌ NADH + 2,4,6/3,5-Pentahydroxycyclohexanone in the cytosol. myo-Inositol:NAD+ 2-oxidoreductase, no gene assigned.
- 2,4,6/3,5-Pentahydroxycyclohexanone ⇌ H2O + 3,5/4-Trihydroxycyclohexa-1,2-dione in the cytosol. 2,4,6/3,5-Pentahydroxycyclohexanone hydro-lyase, no gene assigned.
- ATP + UDP ⇌ ADP + UTP in the cytosol. ATP:nucleoside-diphosphate phosphatransferase, no gene assigned.
- UTP + H+ + D-Glucose 1-phosphate ⇌ Diphosphate + UDPglucose in the cytosol. UTP:alpha-D-glucose-1-phosphate uridylyltransferase, no gene assigned.
- UDPglucose ⇌ UDP-D-galactose in the cytosol. UDPglucose 4-epimerase, no gene assigned.
- UDPglucose + D-Glucose 6-phosphate → UDP + alpha,alpha'-Trehalose 6-phosphate in the cytosol. UDPglucose:D-glucose-6-phosphate 1-alpha-D-glucosyltransferase, no gene assigned.
- H2O + alpha,alpha'-Trehalose 6-phosphate → Orthophosphate + alpha,alpha-Trehalose in the cytosol. Trehalose-6-phosphate phosphohydrolase, no gene assigned.
- H2O + alpha,alpha-Trehalose → 2 D-Glucose in the cytosol. alpha,alpha-Trehalose glucohydrolase, no gene assigned.
- ATP + D-Glucose → ADP + H+ + D-Glucose 6-phosphate in the cytosol. ATP:D-glucose 6-phosphotransferase, no gene assigned.
- NADP+ + D-Glucose 6-phosphate ⇌ NADPH + H+ + D-Glucono-1,5-lactone 6-phosphate in the cytosol. D-Glucose-6-phosphate:NADP+ 1-oxoreductase, no gene assigned.
- H2O + D-Glucono-1,5-lactone 6-phosphate → H+ + 6-Phospho-D-gluconate in the cytosol. 6-Phospho-D-glucono-1,5-lactone lactonohydrolase, no gene assigned.
- NADP+ + 6-Phospho-D-gluconate → NADPH + CO2 + D-Ribulose 5-phosphate in the cytosol. 6-Phospho-D-gluconate:NADP+ 2-oxidoreductase (decarboxylating), no gene assigned.
- 6-Phospho-D-gluconate → H2O + 2-Dehydro-3-deoxy-6-phospho-D-gluconate in the cytosol. 6-Phospho-D-gluconate hydro-lyase, no gene assigned.
- D-Glucose 6-phosphate ⇌ beta-D-Glucose 6-phosphate in the cytosol. alpha-D-Glucose 6-phosphate ketol-isomerase, no gene assigned.
- H2O + 2 H+ + Sucrose 6-phosphate ⇌ D-Glucose 6-phosphate + D-Fructose in the cytosol. Sucrose 6-phosphate fructohydrolase, no gene assigned.
- 2 H+ + D-Glucose 1-phosphate ⇌ D-Glucose 6-phosphate in the cytosol. alpha-D-Glucose 1-phosphate 1,6-phosphomutase, no gene assigned.
- D-Glucose 1-phosphate ⇌ D-Glucose 6-phosphate in the cytosol. phosphoglucomutase, no gene assigned.
- NAD+ + Mannitol ⇌ NADH + H+ + D-Fructose in the cytosol. D-Mannitol:NAD+ 2-oxidoreductase, no gene assigned.
- ATP + D-Fructose → ADP + H+ + D-Fructose 6-phosphate in the cytosol. ATP:D-fructose 6-phosphotransferase, no gene assigned.
- H2O + 2 NAD+ + UDPglucose → 2 NADH + 3 H+ + UDPglucuronate in the cytosol. UDPglucose:NAD+ oxidoreductase, no gene assigned.
- NAD+ + UDPglucuronate → NADH + CO2 + H+ + UDP-L-Ara4O in the cytosol. UDP-glucuronate + NAD+ >=< UDP-L-Ara4O + CO2 + NADH + H+, no gene assigned.
- 3 H2O + 3 NADP+ + Hydrogen sulfide ⇌ 3 NADPH + 5 H+ + Sulfite in the cytosol. Hydrogen-sulfide:NADP+ oxidoreductase, no gene assigned.
- NAD+ + L-Homoserine ⇌ NADH + H+ + L-Aspartate 4-semialdehyde in the cytosol. L-Homoserine:NAD+ oxidoreductase, no gene assigned.
- alpha-D-Glucose ⇌ beta-D-Glucose in the cytosol. alpha-D-Glucose 1-epimerase, no gene assigned.
- NAD+ + beta-D-Glucose ⇌ NADH + H+ + D-Glucono-1,5-lactone in the cytosol. beta-D-Glucose:NAD+ 1-oxoreductase, no gene assigned.
- NADP+ + beta-D-Glucose ⇌ NADPH + H+ + D-Glucono-1,5-lactone in the cytosol. beta-D-Glucose:NADP+ 1-oxoreductase, no gene assigned.
- ATP + H+ + beta-D-Glucose → ADP + beta-D-Glucose 6-phosphate in the cytosol. ATP: beta-D-glucose 6-phosphotransferase, no gene assigned.
- H2O + dAMP ⇌ Orthophosphate + Deoxyadenosine in the cytosol. 2'-Deoxyadenosine 5'-monophosphate phosphohydrolase, no gene assigned.
- H2O + Deoxyadenosine → NH3 + Deoxyinosine in the cytosol. Deoxyadenosine aminohydrolase, no gene assigned.
- (S)-3-Hydroxy-3-methylglutaryl-CoA ⇌ H2O + 3-Methylglutaconyl-CoA in the cytosol. (S)-3-Hydroxy-3-methylglutaryl-CoA hydro-lyase, no gene assigned.
- ATP + CMP ⇌ ADP + CDP in the cytosol. ATP:CMP phosphotransferase, no gene assigned.
- CDP + Reduced thioredoxin → H2O + dCDP + Oxidized thioredoxin in the cytosol. RNDR3, no gene assigned.
- ATP + dCDP ⇌ ADP + dCTP in the cytosol. ATP:nucleoside-diphosphate phosphatransferase, no gene assigned.
- H2O + dCTP → NH3 + dUTP in the cytosol. dCTP aminohydrolase, no gene assigned.
- ATP + dUDP ⇌ ADP + dUTP in the cytosol. ATP:nucleoside-diphosphate phosphatransferase, no gene assigned.
- H2O + dUTP → Diphosphate + H+ + dUMP in the cytosol. dUTP nucleotidohydrolase, no gene assigned.
- ATP + dUMP ⇌ ADP + dUDP in the cytosol. ATP:dTMP phosphotransferase, no gene assigned.
- H2O + dUMP → Orthophosphate + Deoxyuridine in the cytosol. dUMP + H2O >=< Deoxyuridine + Orthophosphate, no gene assigned.
- Orthophosphate + Deoxyuridine → Uracil + Deoxy-ribose 1-phosphate in the cytosol. Deoxyuridine:orthophosphate deoxy-D-ribosyltransferase, no gene assigned.
- NADPH + H+ + Oxidized thioredoxin → NADP+ + Reduced thioredoxin in the cytosol. TRDR, no gene assigned.
- ADP + Reduced thioredoxin → H2O + dADP + Oxidized thioredoxin in the cytosol. RNDR1, no gene assigned.
- ATP + dAMP ⇌ ADP + dADP in the cytosol. ATP:AMP phosphotransferase, no gene assigned.
- 3'-Phosphoadenylyl sulfate + Reduced thioredoxin → Adenosine 3',5'-bisphosphate + 2 H+ + Sulfite + Oxidized thioredoxin in the cytosol. phosphoadenylyl-sulfate reductase (thioredoxin), no gene assigned.
- H2O + Adenosine 3',5'-bisphosphate → Orthophosphate + AMP in the cytosol. Adenosine 3',5'-bisphosphate 3'(2')-phosphohydrolase, no gene assigned.
- UDP + Reduced thioredoxin → H2O + dUDP + Oxidized thioredoxin in the cytosol. RNDR4, no gene assigned.
- GDP + Reduced thioredoxin → H2O + dGDP + Oxidized thioredoxin in the cytosol. RNDR2, no gene assigned.
- ATP + dGMP ⇌ ADP + dGDP in the cytosol. ATP:(d)GMP phosphotransferase, no gene assigned.
- NAD+ + 3-Isopropylmalate ⇌ NADH + H+ + (2S)-2-Isopropyl-3-oxosuccinate in the cytosol. 3-Isopropylmalate:NAD+ oxidoreductase, no gene assigned.
- H+ + (2S)-2-Isopropyl-3-oxosuccinate → CO2 + 4-Methyl-2-oxopentanoate in the cytosol. 4-Methyl-2-oxopentanoate + CO2 >=<3-Carboxy-4-methyl-2-oxopentanoate (R), no gene assigned.
- NADP+ + (R)-2,3-Dihydroxy-3-methylbutanoate ⇌ NADPH + (R)-3-Hydroxy-3-methyl-2-oxobutanoate in the cytosol. (R)-2,3-Dihydroxy-3-methylbutanoate:NADP+ oxidoreductase(isomerizing), no gene assigned.
- H+ + (S)-2-Acetolactate ⇌ (R)-3-Hydroxy-3-methyl-2-oxobutanoate in the cytosol. (S)-2-Acetolactate methylmutase, no gene assigned.
- L-Glutamate 5-semialdehyde ⇌ H2O + H+ + (S)-1-Pyrroline-5-carboxylate in the cytosol. L-Glutamate 5-semialdehyde >=< (S)-1-Pyrroline-5-carboxylate + H2O, no gene assigned.
- NADP+ + L-Proline ⇌ NADPH + 2 H+ + (S)-1-Pyrroline-5-carboxylate in the cytosol. L-Proline:NADP+ 5-oxidoreductase, no gene assigned.
- 2 H2O + NADP+ + (S)-1-Pyrroline-5-carboxylate → NADPH + L-Glutamate + H+ in the cytosol. L-1-Pyrroline-5-carboxylate:NAD+ oxidoreductase, no gene assigned.
- 2 H2O + NAD+ + (S)-1-Pyrroline-5-carboxylate → NADH + L-Glutamate + H+ in the cytosol. L-1-Pyrroline-5-carboxylate:NAD+ oxidoreductase, no gene assigned.
- 3 H+ + Isocitrate ⇌ H2O + cis-Aconitate in the cytosol. Isocitrate hydro-lyase, no gene assigned.
- 3 H+ + Citrate ⇌ H2O + cis-Aconitate in the cytosol. Citrate hydro-lyase, no gene assigned.
- H2O + Oxygen + Phenethylamine ⇌ NH3 + H2O2 + H+ + Phenylacetaldehyde in the cytosol. Phenethylamine:oxygen oxidoreductase (deaminating)(copper-containing), no gene assigned.
- H2O + NAD+ + Phenylacetaldehyde → NADH + 2 H+ + Phenylacetic acid in the cytosol. Phenylacetaldehyde:NAD+ oxidoreductase, no gene assigned.
- ATP + CoA + Phenylacetic acid → Diphosphate + AMP + Phenylacetyl-CoA in the cytosol. Phenylacetate:CoA ligase, no gene assigned.
- Carbonic acid ⇌ H2O + CO2 in the cytosol. Carbonic acid hydro-lyase, no gene assigned.
- D-Glucarate ⇌ H2O + 5-Dehydro-4-deoxy-D-glucarate in the cytosol. D-Glucarate hydro-lyase, no gene assigned.
- ATP + GDP ⇌ ADP + GTP in the cytosol. ATP:nucleoside-diphosphate phosphatransferase, no gene assigned.
- NADPH + H+ + Cobalt-precorrin 6 ⇌ NADP+ + Cobalt-dihydro-precorrin 6 in the cytosol. Cobalt-precorrin 6 + NADPH + H+ >=< Cobalt-dihydro-precorrin 6 +NADP+, no gene assigned.
- (S)-3-Hydroxybutanoyl-CoA ⇌ (R)-3-Hydroxybutanoyl-CoA in the cytosol. (S)-3-Hydroxybutanoyl-CoA 3-epimerase, no gene assigned.
- FADH2 + Ubiquinone-8 ⇌ FAD + Ubiquinol-8 in the cytosol. succinate dehyrdogenase, no gene assigned.
- 3-Hydroxyisovaleryl-CoA ⇌ H2O + 3-Methylcrotonyl-CoA in the cytosol. 3-Hydroxyisopentyl-CoA hydro-lyase, no gene assigned.
- ATP + HCO3- + 3-Methylcrotonyl-CoA → ADP + Orthophosphate + H+ + 3-Methylglutaconyl-CoA in the cytosol. Methylcrotonoyl-CoA carboxylase, no gene assigned.
- H+ + Glutaryl-CoA + Dihydrolipoamide ⇌ CoA + S-Glutaryldihydrolipoamide in the cytosol. Glutaryl-CoA:dihydrolipoamide S-succinyltransferase, no gene assigned.
- D-Mannose 6-phosphate ⇌ D-Mannose 1-phosphate in the cytosol. D-Mannose 6-phosphate 1,6-phosphomutase, no gene assigned.
- GDP + H+ + D-Mannose 1-phosphate → Orthophosphate + GDPmannose in the cytosol. GDP:D-mannose-1-phosphate guanylyltransferase, no gene assigned.
- GDPmannose → H2O + GDP-4-dehydro-6-deoxy-D-mannose in the cytosol. GDPmannose 4,6-hydro-lyase, no gene assigned.
- ATP + 2 H+ + Propanoate ⇌ Diphosphate + Propinol adenylate in the cytosol. Propanoate:CoA ligase (AMP-forming), no gene assigned.
- CoA + Propinol adenylate ⇌ AMP + 2 H+ + Propanoyl-CoA in the cytosol. Propinol adenylate:CoA ligase (AMP-forming), no gene assigned.
- Orthophosphate + Propanoyl-CoA ⇌ CoA + Propanoyl phosphate in the cytosol. Propanoyl-CoA + Orthophosphate >=< Propanoyl phosphate + CoA, no gene assigned.
- ATP + Propanoate ⇌ ADP + Propanoyl phosphate in the cytosol. ATP:acetate phosphotransferase, no gene assigned.
- ATP + Propanoyl-CoA + HCO3- → ADP + Orthophosphate + H+ + (S)-2-Methyl-3-oxopropanoyl-CoA in the cytosol. Propanoyl-CoA:carbon-dioxide ligase (ADP-forming), no gene assigned.
- FAD + 4 H+ + Propanoyl-CoA → Propenoyl-CoA + FADH2 in the cytosol. Propanoyl-CoA:(acceptor) 2,3-oxidoreductase, no gene assigned.
- NAD+ + D-Glycerate ⇌ NADH + H+ + Hydroxypyruvate in the cytosol. D-Glycerate:NADP+ 2-oxidoreductase, no gene assigned.
- Hydroxypyruvate → 2-Hydroxy-3-oxopropanoate in the cytosol. Hydroxypyruvate ketol-isomerase, no gene assigned.
- NAD+ + (R,R)-Butane-2,3-diol ⇌ NADH + H+ + (R)-Acetoin in the cytosol. (R,R)-Butane-2,3-diol:NAD+ oxidoreductase, no gene assigned.
- 2-Phospho-D-glycerate ⇌ 3-Phospho-D-glycerate in the cytosol. 2-Phospho-D-glycerate 2,3-phosphomutase, no gene assigned.